# BRCA1-RAD50-MRE11-NBS1 complex

Organism: Homo sapiens

## Subunits
Breast cancer type 1 susceptibility protein (BRCA1, UniProt P38398), EC 6.3.2.-. E3 ubiquitin-protein ligase that specifically mediates the formation of 'Lys-6'-linked polyubiquitin chains and plays a central role in DNA repair by facilitating cellular responses to DNA damage. It is unclear whether it also mediates the formation of other types of polyubiquitin chains. The E3 ubiquitin-protein ligase activity is required for its tumor suppressor function. The BRCA1-BARD1 heterodimer coordinates a diverse range of cellular pathways such as DNA damage repair, ubiquitination and transcriptional regulation to maintain genomic stability. Regulates centrosomal microtubule nucleation. Required for normal cell cycle progression from G2 to mitosis. Required for appropriate cell cycle arrests after ionizing irradiation in both the S-phase and the G2 phase of the cell cycle. Involved in transcriptional regulation of P21 in response to DNA damage. Required for FANCD2 targeting to sites of DNA damage. May function as a transcriptional regulator. Inhibits lipid synthesis by binding to inactive phosphorylated ACACA and preventing its dephosphorylation. Contributes to homologous recombination repair (HRR) via its direct interaction with PALB2, fine-tunes recombinational repair partly through its modulatory role in the PALB2-dependent loading of BRCA2-RAD51 repair machinery at DNA breaks. Component of the BRCA1-RBBP8 complex which regulates CHEK1 activation and controls cell cycle G2/M checkpoints on DNA damage via BRCA1-mediated ubiquitination of RBBP8.
Double-strand break repair protein MRE11A (MRE11A, UniProt P49959). Component of the MRN complex, which plays a central role in double-strand break (DSB) repair, DNA recombination, maintenance of telomere integrity and meiosis. The complex possesses single-strand endonuclease activity and double-strand- specific 3'-5' exonuclease activity, which are provided by MRE11A. RAD50 may be required to bind DNA ends and hold them in close proximity. This could facilitate searches for short or long regions of sequence homology in the recombining DNA templates, and may also stimulate the activity of DNA ligases and/or restrict the nuclease activity of MRE11A to prevent nucleolytic degradation past a given point. The complex may also be required for DNA damage signaling via activation of the ATM kinase. In telomeres the MRN complex may modulate t-loop formation
Nibrin (NBN, UniProt O60934). Component of the MRE11-RAD50-NBN (MRN complex) which plays a critical role in the cellular response to DNA damage and the maintenance of chromosome integrity. The complex is involved in double-strand break (DSB) repair, DNA recombination, maintenance of telomere integrity, cell cycle checkpoint control and meiosis. The complex possesses single-strand endonuclease activity and double-strand-specific 3'-5' exonuclease activity, which are provided by MRE11A. RAD50 may be required to bind DNA ends and hold them in close proximity. NBN modulate the DNA damage signal sensing by recruiting PI3/PI4-kinase family members ATM, ATR, and probably DNA-PKcs to the DNA damage sites and activating their functions. It can also recruit MRE11 and RAD50 to the proximity of DSBs by an interaction with the histone H2AX. NBN also functions in telomere length maintenance by generating the 3' overhang which serves as a primer for telomerase dependent telomere elongation. NBN is a major player in the control of intra-S-phase checkpoint and there is some evidence that NBN is involved in G1 and G2 checkpoints. The roles of NBS1/MRN encompass DNA damage sensor, signal transducer, and effector, which enable cells to maintain DNA integrity and genomic stability. Forms a complex with RBBP8 to link DNA double-strand break sensing to resection. Enhances AKT1 phosphorylation possibly by association with the mTORC2 complex.
DNA repair protein RAD50 (RAD50, UniProt Q92878), EC 3.6.-.-. Component of the MRN complex, which plays a central role in double-strand break (DSB) repair, DNA recombination, maintenance of telomere integrity and meiosis. The complex possesses single-strand endonuclease activity and double-strand-specific 3'-5' exonuclease activity, which are provided by MRE11A. RAD50 may be required to bind DNA ends and hold them in close proximity. This could facilitate searches for short or long regions of sequence homology in the recombining DNA templates, and may also stimulate the activity of DNA ligases and/or restrict the nuclease activity of MRE11A to prevent nucleolytic degradation past a given point. The complex may also be required for DNA damage signaling via activation of the ATM kinase. In telomeres the MRN complex may modulate t-loop formation.